Altered Cardiac Electrical Conduction
Key event 2292, AOP-Wiki

Level of organisation: Organ
Upstream events: Slowed Heart Rate
Downstream events: Occurrence, cardiac arrhythmia

Part of:
- Inhibition of Funny current (If) leading to Arrhythmias (AOP 560, as key event)
- HCN Channel Inhibition leading to Arrhythmias (AOP 562, as key event)